Cd44 (MGI:MGI:88338)
GO-CAM causal activity model. Organism: Mus musculus.

Annotated activities:
- Cd44 has hyaluronic acid binding [PMID 10926769, PMID 1469058]
- Cd44 acts causally upstream of or within cell adhesion [PMID 1469058]
- Cd44 acts causally upstream of or within branching involved in prostate gland morphogenesis [PMID 9374396]
- Cd44 acts causally upstream of or within Wnt signaling pathway [PMID 19056892]
- Cd44 acts causally upstream of or within positive regulation of gene expression (input Ldb2) [PMID 9847236]
- Cd44 acts causally upstream of or within wound healing involved in inflammatory response [PMID 11935029]
- Cd44 acts causally upstream of or within branching involved in ureteric bud morphogenesis [PMID 10926769]
- Cd44 acts causally upstream of or within positive regulation of gene expression (input Lhx6) [PMID 9847236]
Other statements:
- Cd44 (located in basolateral plasma membrane (part of epithelial cell; part of small intestine epithelium)) [PMID 10027409]
- Cd44 (located in cell surface) [PMID 1469058]
- Cd44 (located in cell surface) [PMID 9324354]
- Cd44 (located in external side of plasma membrane (part of CD4-positive, alpha-beta T cell)) [PMID 15477346]
- Cd44 (located in external side of plasma membrane (part of CD4-positive, alpha-beta T cell)) [PMID 16301745]
- Cd44 (located in external side of plasma membrane (part of CD8-positive, alpha-beta T cell)) [PMID 16973387]
- Cd44 (located in external side of plasma membrane (part of T cell)) [PMID 15294943]
- Cd44 (located in external side of plasma membrane (part of T cell)) [PMID 16203996]
- Cd44 (located in external side of plasma membrane (part of blood cell; part of liver)) [PMID 10943842]
- Cd44 (located in external side of plasma membrane (part of lymph node; part of T cell)) [PMID 7584142]
- Cd44 (located in external side of plasma membrane (part of myeloid lineage restricted progenitor cell)) [PMID 8043862]
- Cd44 (located in external side of plasma membrane (part of natural killer cell)) [PMID 14764662]
- Cd44 (located in external side of plasma membrane (part of spleen; part of T cell)) [PMID 19008373]
- Cd44 (located in external side of plasma membrane (part of thymocyte)) [PMID 18958875]
- Cd44 (located in external side of plasma membrane) [PMID 21508411]
- Cd44 (located in plasma membrane (part of duodenum; part of epithelial cell)) [PMID 18085615]
- Cd44 (located in plasma membrane (part of prostate epithelium)) [PMID 9374396]